Molecular genetics of macroautophagy in yeast
Autophagy as a Regulated Pathway of Cellular Degradation. Daniel J. Klionsky, et al. Science. ;290(5497):1717-1721. PMC2732363, F2

Molecular genetics of macroautophagy in yeast. (A) The Tor kinase exerts a negative regulatory effect on autophagy when cells are growing under nutrient-rich conditions. When starvation occurs, the Tor kinase is inactivated, and the negative regulation is relieved resulting in induction of autophagy. Most of the proteins required for autophagy are constitutively expressed and are used for biosynthetic import through the cytoplasm to vacuole targeting pathway under these conditions. The downstream effectors of Tor are likely to include phosphatases and kinases that modulate the phosphorylation state of Apg13. An inductive signal such as carbon or nitrogen starvation inactivates Tor and results in partial dephosphorylation of Apg13. This form of Apg13 associates more tightly with the Apg1 kinase and stimulates its activity. The function of Apg1 kinase is required for autophagosome formation. (B) The Apg7 (E1-like) and Apg10 proteins form thioester intermediates through a COOH-terminal glycine of Apg12. Apg12 is ultimately conjugated to Apg5 through an internal lysine residue in Apg5 in a process that is similar to ubiquitination. Apg16 binds the conjugated Apg5 protein noncovalently and dimerizes to form a complex that is required for formation and completion of the autophagosome. (C) Under nutrient-rich conditions, the Tor kinase negatively regulates the expression of the AUT7 gene resulting in basal levels of Aut7 synthesis. Under these conditions the Cvt pathway is operative and 150-nm Cvt vesicles are formed. Inhibition of Tor by transduction of an environmental signal or after treatment with rapamycin allows the activation of a presumed transcriptional activator protein that increases expression of AUT7. The resulting increase in Aut7 levels allows an expansion in the size of the autophagosome from 150 nm to a range of 300 to 900 nm.

Automatic matches of the figure's words to Homo sapiens gene names (unchecked): ATG12, RORC, HSPA4L, ATG5
